Biological Network Analysis of CSPG’s Anti-inflammatory Activity: A
Multi-aspect therapeutic effects of a polyphenolic herbal formulation Cirsium japonicum, Scutellaria baicalensis, Paeonia japonica, and Glycyrrhiza uralensis on ulcerative colitis: inflammation modulation, gut microbiota remodeling, and metabolite profiling. Cha-Kyung Youn, et al. Gut Pathog. 2026;18(NA). PMC12910973, F4

Biological Network Analysis of CSPG’s Anti-inflammatory Activity: A. Biological networking explains the relationship between CSPG chemical compounds and anti-inflammatory activity: a high percentage of target interacted by 32 compounds from CSPG is related to Ulcerative colitis (200/312) within that, about one third (60/200) are related to inflammatory pathway, confirmed via KEGG pathway. B. Via KEGG enrichment, of the 200 targets mentioned, shows CSPG compounds can affect 4 pathways which are related to junction protein regulations
